RHEA:36903: tRNA(Phe) [7-(3-amino-3-carboxypropyl)wyosine(37)-O]-methyltransferase

Enzyme classification: EC 2.1.1.290, tRNA(Phe) [7-(3-amino-3-carboxypropyl)wyosine(37)-O]-methyltransferase
Equation: 7-[(3S)-3-amino-3-carboxypropyl]wyosine(37) in tRNA(Phe) + S-adenosyl-L-methionine = 7-[(3S)-(3-amino-3-methoxycarbonyl)propyl]wyosine(37) in tRNA(Phe) + S-adenosyl-L-homocysteine
Left side:
- 7-[(3S)-3-amino-3-carboxypropyl]wyosine(37) in tRNA(Phe): GENERIC:10379; reactive part 7-[(3S)-3-amino-3-carboxypropyl]wyosine 5'-phosphate residue (CHEBI:73543, position 37)
- S-adenosyl-L-methionine [S-adenosyl-L-methionine zwitterion]: CHEBI:59789; formula C15H23N6O5S, charge 1; SMILES C[S+](CC[C@H]([NH3+])C(=O)[O-])C[C@H]1O[C@@H](n2cnc3c(N)ncnc32)[C@H](O)[C@@H]1O
Right side:
- 7-[(3S)-(3-amino-3-methoxycarbonyl)propyl]wyosine(37) in tRNA(Phe): GENERIC:11844; reactive part 7-[(3S)-(3-amino-3-methoxycarbonyl)propyl]wyosine residue (CHEBI:74275, position 37)
- S-adenosyl-L-homocysteine [S-adenosyl-L-homocysteine zwitterion]: CHEBI:57856; formula C14H20N6O5S, charge 0; SMILES Nc1ncnc2c1ncn2[C@@H]1O[C@H](CSCC[C@H]([NH3+])C(=O)[O-])[C@@H](O)[C@H]1O
Reaction SMILES (left to right): *O[C@H]1[C@@H](O)[C@H](N2C=NC3=C2N(C)/C2=N/C(C)=C(/CC[C@H]([NH3+])C(=O)[O-])N2C3=O)O[C@@H]1COP(*)(=O)[O-].C[S+](CC[C@H]([NH3+])C(=O)[O-])C[C@H]1O[C@@H](N2C=NC3=C2N=CN=C3N)[C@H](O)[C@@H]1O>>*O[C@H]1[C@@H](O)[C@H](N2C=NC3=C2N(C)/C2=N/C(C)=C(/CC[C@H]([NH3+])C(=O)OC)N2C3=O)O[C@@H]1COP(*)(=O)[O-].NC1=NC=NC2=C1N=CN2[C@@H]1O[C@H](CSCC[C@H]([NH3+])C(=O)[O-])[C@@H](O)[C@H]1O
Status: approved, chemically balanced.
Cross-references: MetaCyc RXN-14528; KEGG R10586

Enzymes curated in Swiss-Prot (14 proteins, 14 organisms):
- Saccharomyces cerevisiae (strain ATCC 204508 / S288c) (Baker's yeast): PPM2, tRNA wybutosine-synthesizing protein 4 (Q08282; experimental; PMID:19287006)
- Aspergillus fumigatus (strain ATCC MYA-4609 / CBS 101355 / FGSC A1100 / Af293) (Neosartorya fumigata): ppm2, tRNA wybutosine-synthesizing protein 4 (Q4WVD1; by similarity)
- Aspergillus nidulans (strain FGSC A4 / ATCC 38163 / CBS 112.46 / NRRL 194 / M139) (Emericella nidulans): ppm2, tRNA wybutosine-synthesizing protein 4 (Q5BH52; by similarity)
- Aspergillus oryzae (strain ATCC 42149 / RIB 40) (Yellow koji mold): ppm2, tRNA wybutosine-synthesizing protein 4 (Q2U6D4; by similarity)
- Candida albicans (strain SC5314 / ATCC MYA-2876) (Yeast): PPM2, tRNA wybutosine-synthesizing protein 4 (Q5A931; by similarity)
- Candida glabrata (strain ATCC 2001 / BCRC 20586 / JCM 3761 / NBRC 0622 / NRRL Y-65 / CBS 138) (Yeast) (Nakaseomyces glabratus): PPM2, tRNA wybutosine-synthesizing protein 4 (Q6FXA5; by similarity)
- Eremothecium gossypii (strain ATCC 10895 / CBS 109.51 / FGSC 9923 / NRRL Y-1056) (Yeast) (Ashbya gossypii): PPM2, tRNA wybutosine-synthesizing protein 4 (Q75AW4; by similarity)
- Gibberella zeae (strain ATCC MYA-4620 / CBS 123657 / FGSC 9075 / NRRL 31084 / PH-1) (Wheat head blight fungus) (Fusarium graminearum): PPM2, tRNA wybutosine-synthesizing protein 4 (Q4IER0; by similarity)
- Homo sapiens (Human): LCMT2, tRNA wybutosine-synthesizing protein 4 (O60294; by similarity)
- Mus musculus (Mouse): Lcmt2, tRNA wybutosine-synthesizing protein 4 (Q8BYR1; by similarity)
- Neurospora crassa (strain ATCC 24698 / 74-OR23-1A / CBS 708.71 / DSM 1257 / FGSC 987): lcm-2, tRNA wybutosine-synthesizing protein 4 (Q9P3K9; by similarity)
- Rattus norvegicus (Rat): Lcmt2, tRNA wybutosine-synthesizing protein 4 (Q5XIA3; by similarity)
- Schizosaccharomyces pombe (strain 972 / ATCC 24843) (Fission yeast): ppm2, tRNA wybutosine-synthesizing protein 4 (O60157; by similarity)
- Yarrowia lipolytica (strain CLIB 122 / E 150) (Yeast) (Candida lipolytica): PPM2, tRNA wybutosine-synthesizing protein 4 (Q6C3P4; by similarity)

Literature: PMID:19287006, PMID:20972222, PMID:16642040
